Transcription factor: Sall4 (spalt like transcription factor 4)
Organism: Mus musculus
Source: TRRUST v2
Content: regulatory links found by sentence-based text mining and checked by hand

Activated targets (2):
- Hoxa9 (homeobox A9): PMID 24051379
- Pou5f1 (POU domain, class 5, transcription factor 1): PMID 16980957, 20505821

Repressed targets (1):
- Pten (phosphatase and tensin homolog): PMID 19440552

Targets, direction not stated (1):
- Sall4 (spalt like transcription factor 4): PMID 20505821
